Automatic matches of the figure's words to Homo sapiens gene names (unchecked): MMP3, IL1B, CXCL10

Caption: The graphic illustration of the mechanism of SHP2-mediated macrophage polarization in osteoarthritis. SHP2 aggravates M1 macrophage-induced synovitis in OA by inhibiting NF-κB and PI3K–AKT signal pathway, indicating that targeting macrophagic SHP2 is a promising strategy for OA.
Paper: Targeting macrophagic SHP2 for ameliorating osteoarthritis via TLR signaling. Ziying Sun, et al. Acta Pharm Sin B. 2022 Jul;12(7):3073-3084. PMC9293663, F7
Pathway figure: Targeting macrophagic SHP2 for ameliorating osteoarthritis via TLR signaling
